toxicity and JNK inducer
Class: catalytic receptor
Family: Tumour necrosis factor (TNF) receptor family
Genes: human TNFRSF19; mouse Tnfrsf19; rat Tnfrsf19

Ligands:
1. Endogenous: lymphotoxin-α [LTA] (human)

Rank order of potency: TRAF1, TRAF2, TRAF3, TRAF5 (Human)